TRERF1 (transcriptional regulating factor 1)
Homo sapiens, CollecTRI2

Regulator class: DNA-binding transcription factor
Content: signed links from curated resources and from text mining of abstracts (ExTRI2); counts in brackets are statements of an increase or a decrease

Activated targets (15):
- AKT1 (AKT serine/threonine kinase 1): ExTRI2; PMID 23363311
- CCL2 (C-C motif chemokine ligand 2): ExTRI2; PMID 31647755
- CD1A (CD1a molecule): ExTRI2; PMID 12544886
- CD1B (CD1b molecule): ExTRI2; PMID 12544886
- CD1C (CD1c molecule): ExTRI2; PMID 12544886
- CDKN1A (cyclin dependent kinase inhibitor 1A): ExTRI2, GOA, NTNU Curated (7 up, 1 down); PMID 17015480, 15899840, 28393891
- CDKN1B (cyclin dependent kinase inhibitor 1B): ExTRI2, GOA, NTNU Curated (7 up, 0 down); PMID 17015480, 15899840
- CYP11A1 (cytochrome P450 family 11 subfamily A member 1): ExTRI2, GOA; PMID 11349124, 12530663, 15072559, 21195129, 17594537
- CYP17A1 (cytochrome P450 family 17 subfamily A member 1): ExTRI2, GEREDB (2 up, 0 down); PMID 15072559
- FOXP3 (forkhead box P3): NTNU Curated; PMID 21480212
- IFNG (interferon gamma): ExTRI2; PMID 26507167
- IL10 (interleukin 10): ExTRI2; PMID 12544886
- PDCD1 (programmed cell death 1): ExTRI2; PMID 30051618
- PGR (progesterone receptor): GOA; PMID 17015480
- RAP1A (RAP1A, member of RAS oncogene family): ExTRI2; PMID 12186953

Repressed targets (23):
- BCL2 (BCL2 apoptosis regulator): ExTRI2; PMID 34487720
- CCND1 (cyclin D1): ExTRI2; PMID 28393891
- CCR5 (C-C motif chemokine receptor 5): GEREDB; PMID 12915736
- CD274 (CD274 molecule): ExTRI2 (0 up, 3 down); PMID 35025453, 33278711
- CD40 (CD40 molecule): ExTRI2, TRRUST (0 up, 2 down); PMID 18652845, 12544886
- CD80 (CD80 molecule): TRRUST; PMID 18652845
- CD83 (CD83 molecule): ExTRI2; PMID 33278711
- CD86 (CD86 molecule): TRRUST; PMID 18652845
- CD9 (CD9 molecule): ExTRI2; PMID 28393891
- GLB1 (galactosidase beta 1): ExTRI2; PMID 28393891
- IDO1 (indoleamine 2,3-dioxygenase 1): ExTRI2; PMID 33278711
- IL17A (interleukin 17A): ExTRI2; PMID 26507167
- IL1B (interleukin 1 beta): ExTRI2; PMID 28393891
- IL6 (interleukin 6): ExTRI2 (0 up, 2 down); PMID 23478407, 28393891
- LILRB1 (leukocyte immunoglobulin like receptor B1): TRRUST; PMID 18652845
- LILRB2 (leukocyte immunoglobulin like receptor B2): TRRUST; PMID 18652845
- LILRB4 (leukocyte immunoglobulin like receptor B4): TRRUST; PMID 18652845
- MTOR (mechanistic target of rapamycin kinase): ExTRI2; PMID 35025453
- PKM (pyruvate kinase M1/2): ExTRI2; PMID 35025453
- RPS6KB1 (ribosomal protein S6 kinase B1): ExTRI2; PMID 15607500
- TGFB1 (transforming growth factor beta 1): ExTRI2; PMID 30191977
- TNF (tumor necrosis factor): ExTRI2; PMID 26507167
- TP53 (tumor protein p53): ExTRI2; PMID 28393891

Targets with no sign in the literature, given a negative sign by the database's default rules (2):
- CDKN2A (cyclin dependent kinase inhibitor 2A): HTRI; PMID 19340300
- CCR7 (C-C motif chemokine receptor 7): TRRUST; PMID 17006331
